MNXR114528: S-adenosyl-L-methionine:(-)-pluviatolide 4-O-methyltransferase

Reaction: S-adenosyl-L-homocysteine + (-)-bursehernin + H(+) = S-adenosyl-L-methionine + (-)-pluviatolide
Mass and charge balanced.
Compounds:
- S-adenosyl-L-homocysteine (MNXM1102167; chebi:57856), C14H20N6O5S, charge 0, SMILES NC1=NC=NC2=C1N=CN2[C@@H]1O[C@H](CSCC[C@H]([NH3+])C(=O)[O-])[C@@H](O)[C@H]1O
- (-)-bursehernin (MNXM148982; chebi:90893), C21H22O6, charge 0, SMILES COC1=CC=C(C[C@H]2C(=O)OC[C@@H]2CC2=CC=C3OCOC3=C2)C=C1OC
- H(+) (MNXM1; mnx:PROTON), H, charge 1, SMILES [H+]
- S-adenosyl-L-methionine (MNXM1363767; chebi:59789), C15H23N6O5S, charge 1, SMILES C[S+](CC[C@H]([NH3+])C(=O)[O-])C[C@H]1O[C@@H](N2C=NC3=C2N=CN=C3N)[C@H](O)[C@@H]1O
- (-)-pluviatolide (MNXM147290; chebi:90896), C20H20O6, charge 0, SMILES COC1=CC(C[C@H]2C(=O)OC[C@@H]2CC2=CC=C3OCOC3=C2)=CC=C1O
EC numbers: 2.1.1.323 ((-)-pluviatolide 4-O-methyltransferase)

The same reaction in each source database:
- KEGG R11230 (S-adenosyl-L-methionine:(-)-pluviatolide 4-O-methyltransferase): S-Adenosyl-L-methionine + Pluviatolide <=> S-Adenosyl-L-homocysteine + Bursehernin
- MetaCyc RXN-16361 (pluviatolide methyltransferase): S-adenosyl-L-methionine + (-)-pluviatolide => S-adenosyl-L-homocysteine + (-)-bursehernin + H+
- Rhea 49036: (-)-pluviatolide + S-adenosyl-L-methionine = (-)-bursehernin + S-adenosyl-L-homocysteine + H(+)
- ModelSEED rxn47609 (pluviatolide methyltransferase): S-Adenosyl-L-methionine + ((3R,4R)-4-(2H-1,3-benzodioxol-5-ylmethyl)-3-[(4-hydroxy-3-methoxyphenyl)methyl]oxolan-2-one = S-Adenosyl-homocysteine + H+ + (-)-5'-desmethoxy-yatein
